A KEGG ortholog group

Functional classification:
KEGG Orthology (KO) > Brite Hierarchies > Protein families: signaling and cellular processes > Domain-containing proteins not elsewhere classified
Domain-containing proteins not elsewhere classified > Fibronectin (FN) domain-containing proteins > Fibronectin type III domain-containing proteins

This ortholog is uromodulin-like 1.
KEGG ortholog K24499
Symbol: UMODL1

Genes in model organisms:
Homo sapiens (human): UMODL1
Mus musculus (house mouse): Umodl1
Rattus norvegicus (rat): Umodl1
Danio rerio (zebrafish): umodl1

References:
Shibuya K et al. Initial characterization of an uromodulin-like 1 gene on human chromosome 21q22.3. Biochem Biophys Res Commun 319:1181-9 (2004) PMID:15194491
